MNXR200542: reaction in the MetaNetX namespace

Reaction: beta-L-Arap-(1->3)-L-Araf (MNXM1559485) + alpha-L-Araf-(1->4)-beta-D-Gal-(1->6)-D-Gal (MNXM1560158) = beta-L-Arap-(1->3)-alpha-L-Araf-(1->3)-[alpha-L-Araf-(1->4)-]beta-D-Gal-(1->6)-D-Gal (MNXM1560157) + H2O (WATER)
Mass and charge balanced.
EC numbers: 3.2.1.bh

The same reaction in each source database:
- MetaCyc RXN-24108: beta-L-Arap-(1->3)-alpha-L-Araf-(1->3)-[alpha-L-Araf-(1->4)-]beta-D-Gal-(1->6)-D-Gal + H2O => beta-L-Arap-(1->3)-L-Araf + alpha-L-Araf-(1->4)-beta-D-Gal-(1->6)-D-Gal
